Organism: Burkholderia pseudomallei (strain K96243)

Member: 3-demethoxyubiquinol 3-hydroxylase, gene coq7 (BPSL3035), UniProt Q63QI7, EC 1.14.99.60
  a 5-methoxy-2-methyl-3-(all-trans-polyprenyl)benzene-1,4-diol + AH2 + O2 = a 3-demethylubiquinol + A + H2O [RHEA:50908]
  Cofactors: Fe cation
  Location: Cell membrane; Peripheral membrane protein
  Function: Catalyzes the hydroxylation of 2-nonaprenyl-3-methyl-6-methoxy-1,4-benzoquinol during ubiquinone biosynthesis.
  Evidence for the pathway: by sequence model
Member: 4-hydroxybenzoate octaprenyltransferase, gene ubiA (BPSL2861), UniProt Q63R13, EC 2.5.1.39
  all-trans-octaprenyl diphosphate + 4-hydroxybenzoate = 4-hydroxy-3-(all-trans-octaprenyl)benzoate + diphosphate [RHEA:27782]
  Cofactors: Mg(2+)
  Location: Cell inner membrane; Multi-pass membrane protein
  Evidence for the pathway: by sequence model
Member: Probable chorismate pyruvate-lyase, gene ubiC (BPSL1088), UniProt Q63W06, EC 4.1.3.40
  chorismate = 4-hydroxybenzoate + pyruvate [RHEA:16505]
  Location: Cytoplasm
  Evidence for the pathway: by sequence model
Member: 3-octaprenyl-4-hydroxybenzoate carboxy-lyase, gene ubiD (BPSL2631), UniProt Q63RP1, EC 4.1.1.98
  a 4-hydroxy-3-(all-trans-polyprenyl)benzoate + H(+) = a 2-(all-trans-polyprenyl)phenol + CO2 [RHEA:41680]
  Cofactors: prenylated FMN, Mn(2+)
  Location: Cell membrane; Peripheral membrane protein
  Evidence for the pathway: by sequence model
Member: Ubiquinone/menaquinone biosynthesis C-methyltransferase UbiE, gene ubiE (BPSL0637), UniProt Q63XA0, EC 2.1.1.163, 2.1.1.201
  a 2-demethylmenaquinol + S-adenosyl-L-methionine = a menaquinol + S-adenosyl-L-homocysteine + H(+) [RHEA:42640]
  a 2-methoxy-6-(all-trans-polyprenyl)benzene-1,4-diol + S-adenosyl-L-methionine = a 5-methoxy-2-methyl-3-(all-trans-polyprenyl)benzene-1,4-diol + S-adenosyl-L-homocysteine + H(+) [RHEA:28286]
  Evidence for the pathway: by sequence model
Member: Ubiquinone biosynthesis O-methyltransferase, gene ubiG (BPSL2523), UniProt Q63RZ8, EC 2.1.1.222, 2.1.1.64
  a 3-demethylubiquinol + S-adenosyl-L-methionine = a ubiquinol + S-adenosyl-L-homocysteine + H(+) [RHEA:44380]
  a 3-(all-trans-polyprenyl)benzene-1,2-diol + S-adenosyl-L-methionine = a 2-methoxy-6-(all-trans-polyprenyl)phenol + S-adenosyl-L-homocysteine + H(+) [RHEA:31411]
  Function: O-methyltransferase that catalyzes the 2 O-methylation steps in the ubiquinone biosynthetic pathway.
  Evidence for the pathway: by sequence model
Regulator: Probable protein kinase UbiB, gene ubiB (BPSL0640), UniProt Q63X97, EC 2.7.-.-
  Location: Cell inner membrane; Single-pass membrane protein
  Function: Is probably a protein kinase regulator of UbiI activity which is involved in aerobic coenzyme Q (ubiquinone) biosynthesis.

Pathway: ubiquinone biosynthesis (cofactor biosynthesis) in Burkholderia pseudomallei (strain K96243).
